Pyridoxal 5'-phosphate salvage in Porphyromonas gingivalis (strain ATCC 33277 / DSM 20709 / CIP 103683 / JCM 12257 / NCTC 11834 / 2561)

Class: Cofactor metabolism

Sub-pathway: pyridoxal 5'-phosphate from pyridoxamine 5'-phosphate
Step 1 of 1: Pyridoxine/pyridoxamine 5'-phosphate oxidase, gene pdxH (PGN_0403), UniProt B2RHS7, EC 1.4.3.5
  pyridoxamine 5'-phosphate + O2 + H2O = pyridoxal 5'-phosphate + H2O2 + NH4(+) [RHEA:15817]
  pyridoxine 5'-phosphate + O2 = pyridoxal 5'-phosphate + H2O2 [RHEA:15149]
  Cofactors: FMN
  Function: Catalyzes the oxidation of either pyridoxine 5'-phosphate (PNP) or pyridoxamine 5'-phosphate (PMP) into pyridoxal 5'-phosphate (PLP).
  Evidence for the pathway: by sequence model

Sub-pathway: pyridoxal 5'-phosphate from pyridoxine 5'-phosphate
Step 1 of 1: Pyridoxine/pyridoxamine 5'-phosphate oxidase, gene pdxH (PGN_0403), UniProt B2RHS7, EC 1.4.3.5
  pyridoxamine 5'-phosphate + O2 + H2O = pyridoxal 5'-phosphate + H2O2 + NH4(+) [RHEA:15817]
  pyridoxine 5'-phosphate + O2 = pyridoxal 5'-phosphate + H2O2 [RHEA:15149]
  Cofactors: FMN
  Function: Catalyzes the oxidation of either pyridoxine 5'-phosphate (PNP) or pyridoxamine 5'-phosphate (PMP) into pyridoxal 5'-phosphate (PLP).
  Evidence for the pathway: by sequence model
